Collagen biosynthesis and modifying enzymes (part 4 of 9)

Organism: Homo sapiens
Source: Reactome R-HSA-1650814; GO: collagen fibril organization (GO:0030199)

Part of: Collagen formation

Steps, following the curated links (steps without a link are placed after those that make their inputs), 23 in all:

(8) COLGALT1,COLGALT2 bind Lysyl hydroxylated collagen propeptides
Inputs: COLGALT1,COLGALT2 + Lysyl hydroxylated collagen propeptides
Outputs: COLGALT1,COLGALT2:Lysyl hydroxylated collagen propeptides
Takes place in: endoplasmic reticulum lumen
Hydroxylysine glycosides are only found in collagen. Glycosylation takes place in the endoplasmic reticulum, before triple-helix formation. Either galactose or glucose-galactose are attached to approximately one third of hydroxylysine residues by specific transferases, beta(1-O)galactosyl- and alpha(1-2)glucosyltransferase, forming galactosyl hydroxylysine (Gal-Hyl) and glucosyl-galactosyl hydroxylysine (Glu-Gal-Hyl) respectively. The genes COLGALT1 and COLGALT2 encode galactosyltransferases that are active with various types of collagen and the serum mannose-binding lectin MBL, which also contains a collagen domain. COLGALT1 is constitutively expressed in human tissues, whereas the COLGALT2 was found to be expressed only at low levels in the nervous system. These galactosyltransferases convert 5-hydroxylysine to 5-galactosyl hydroxylysine (Gal-Hyl). The extent of hydroxylysine galactosylation is variable between collagen types and locations; it is particularly common in bone type I collagen (Al-Dehaimi et al. 1999). Although the fraction of hydroxylysine residues that are glycosylated does not differ between skin and bone (the major sources of type I collagen) the pattern of hydroxylysine glycosylation is different. Glu-Gal-Hyl predominates in skin, where the Glu-Gal-Hyl/Gal-Hyl ratio is approximately 2 (Pinnell et al. 1971), whereas Gal-Hyl predominates in bone, where the Glu-Gal-Hyl/Gal-Hyl ratio is 0.47 (Krane et al. 1977).
Where:
  COLGALT1,COLGALT2 = any of COLGALT1, COLGALT2
  Lysyl hydroxylated collagen propeptides = any of 5-Hyl collagen propeptides, 3,4-Hyp 5-Hyl collagen propeptides, 4-Hyp, 5-Hyl collagen propeptides
  5-Hyl collagen propeptides = any of 5Hyl-COL1A1(23-1464), 5Hyl-COL2A1(26-1487), 5Hyl-COL3A1(24-1466), 5Hyl-COL5A1(38-1838), 5Hyl-COL6A1, 5Hyl-COL7A1, 5Hyl-COL1A2(23-1366), 5Hyl-COL4A2(26-1712), 5Hyl-COL5A2(27-1499), 5Hyl-COL6A2, 5Hyl-COL8A2, 5Hyl-COL4A3, COL9A3, 5Hyl-COL5A3, 5Hyl-COL6A3(26-3177), 5Hyl-COL4A4, 5Hyl-COL4A5, 5Hyl-COL6A5, 5Hyl-COL4A6, 5Hyl-COL9A1, 5Hyl-COL8A1(28-744), 5Hyl-COL10A1, 5Hyl-COL11A1(36-1806), 5Hyl-COL12A1, 5Hyl-COL13A1, 5Hyl-COL14A1, 5Hyl-COL19A1, 5Hyl-COL15A1(28-1388), 5Hyl-COL16A1, 5Hyl-COL17A1(1-1497), 5Hyl-COL18A1(24-1754), 5Hyl-COL20A1, 5Hyl-COL21A1, 5Hyl-COL22A1, 5Hyl-COL23A1, 5Hyl-COL24A1, 5Hyl-COL25A1(1-654), 5Hyl-COL26A1, 5Hyl-COL27A1(42-1860), 5Hyl-COL28A1, 5Hyl-COL9A2, 5Hyl-COL11A2, 5Hyl-COL6A6, 5Hyl-COL4A1(28-1669)
  5Hyl-COL1A1(23-1464): with (2S,5R)-5-hydroxylysine
  5Hyl-COL2A1(26-1487): with (2S,5R)-5-hydroxylysine
  5Hyl-COL3A1(24-1466): with (2S,5R)-5-hydroxylysine
  5Hyl-COL5A1(38-1838): with (2S,5R)-5-hydroxylysine
  5Hyl-COL6A1: with (2S,5R)-5-hydroxylysine
  5Hyl-COL7A1: with (2S,5R)-5-hydroxylysine
  5Hyl-COL1A2(23-1366): with (2S,5R)-5-hydroxylysine
  5Hyl-COL4A2(26-1712): with (2S,5R)-5-hydroxylysine
  5Hyl-COL5A2(27-1499): with (2S,5R)-5-hydroxylysine
  5Hyl-COL6A2: with (2S,5R)-5-hydroxylysine
  5Hyl-COL8A2: with (2S,5R)-5-hydroxylysine
  5Hyl-COL4A3: with (2S,5R)-5-hydroxylysine
  5Hyl-COL5A3: with (2S,5R)-5-hydroxylysine
  5Hyl-COL6A3(26-3177): with (2S,5R)-5-hydroxylysine
  5Hyl-COL4A4: with (2S,5R)-5-hydroxylysine
  5Hyl-COL4A5: with (2S,5R)-5-hydroxylysine
  5Hyl-COL6A5: with (2S,5R)-5-hydroxylysine
  5Hyl-COL4A6: with (2S,5R)-5-hydroxylysine
  5Hyl-COL9A1: with (2S,5R)-5-hydroxylysine
  5Hyl-COL8A1(28-744): with (2S,5R)-5-hydroxylysine
  5Hyl-COL10A1: with (2S,5R)-5-hydroxylysine
  5Hyl-COL11A1(36-1806): with (2S,5R)-5-hydroxylysine
  5Hyl-COL12A1: with (2S,5R)-5-hydroxylysine
  5Hyl-COL13A1: with (2S,5R)-5-hydroxylysine
  5Hyl-COL14A1: with (2S,5R)-5-hydroxylysine
  5Hyl-COL19A1: with (2S,5R)-5-hydroxylysine
  5Hyl-COL15A1(28-1388): with (2S,5R)-5-hydroxylysine
  5Hyl-COL16A1: with (2S,5R)-5-hydroxylysine
  5Hyl-COL17A1(1-1497): with (2S,5R)-5-hydroxylysine
  5Hyl-COL18A1(24-1754): with (2S,5R)-5-hydroxylysine
  5Hyl-COL20A1: with (2S,5R)-5-hydroxylysine
  5Hyl-COL21A1: with (2S,5R)-5-hydroxylysine
  5Hyl-COL22A1: with (2S,5R)-5-hydroxylysine
  5Hyl-COL23A1: with (2S,5R)-5-hydroxylysine
  5Hyl-COL24A1: with (2S,5R)-5-hydroxylysine
  5Hyl-COL25A1(1-654): with (2S,5R)-5-hydroxylysine
  5Hyl-COL26A1: with (2S,5R)-5-hydroxylysine
  5Hyl-COL27A1(42-1860): with (2S,5R)-5-hydroxylysine
  5Hyl-COL28A1: with (2S,5R)-5-hydroxylysine
  5Hyl-COL9A2: with (2S,5R)-5-hydroxylysine
  5Hyl-COL11A2: with (2S,5R)-5-hydroxylysine
  5Hyl-COL6A6: with (2S,5R)-5-hydroxylysine
  5Hyl-COL4A1(28-1669): with (2S,5R)-5-hydroxylysine
  3,4-Hyp 5-Hyl collagen propeptides = any of 3x4Hyp-3Hyp-5Hyl-COL1A1(23-1464), 3x4Hyp-3Hyp-5Hyl-COL2A1(26-1487), 3x4Hyp-3Hyp-5Hyl-COL3A1(24-1466), 3x4Hyp-3Hyp-5Hyl-COL5A1(38-1838), 3x4Hyp-3Hyp-5Hyl-COL6A1, 3x4Hyp-3Hyp-5Hyl-COL7A1, 3x4Hyp-3Hyp-5Hyl-COL1A2(23-1366), 3x4Hyp-3Hyp-5Hyl-COL4A2(26-1712), 3x4Hyp-3Hyp-5Hyl-COL9A2, 3x4Hyp-3Hyp-5Hyl-COL5A2(27-1499), 3x4Hyp-3Hyp-5Hyl-COL6A2, 3x4Hyp-3Hyp-5Hyl-COL8A2, 3x4Hyp-3Hyp-5Hyl-COL4A3(29-1670), 3x4Hyp-3Hyp-5Hyl-COL9A3, 3,4-Hyp 5-Hyl collagen alpha-3(V) propeptide (COL5A3), 3x4Hyp-3Hyp-5Hyl-COL6A3(26-3177), 3x4Hyp-3Hyp-5Hyl-COL4A4, 3x4Hyp-3Hyp-5Hyl-COL4A5, 3Hyp-4Hyp-5Hyl-COL6A5, 3x4Hyp-3Hyp-5Hyl-COL4A6, 3Hyp-4Hyp-5Hyl-COL6A6, 3x4Hyp-3Hyp-5Hyl-COL9A1, 3x4Hyp-3Hyp-5Hyl-COL8A1(28-744), 3x4Hyp-3Hyp-5Hyl-COL10A1, 3x4Hyp-3Hyp-5Hyl-COL11A1(36-1806), 3x4Hyp-3Hyp-5Hyl-COL12A1, 3x4Hyp-3Hyp-5Hyl-COL13A1, 3x4Hyp-3Hyp-5Hyl-COL14A1, 3x4Hyp-3Hyp-5Hyl-COL19A1, 3x4Hyp-3Hyp-5Hyl-COL15A1(28-1388), 3x4Hyp-3Hyp-5Hyl-COL16A1, 3x4Hyp-3Hyp-5Hyl-COL17A1(1-1497), 3x4Hyp-3Hyp-5Hyl-COL18A1(24-1754), 3x4Hyp-3Hyp-5Hyl-COL20A1, 3x4Hyp-3Hyp-5Hyl-COL21A1, 3x4Hyp-3Hyp-5Hyl-COL22A1, 3x4Hyp-3Hyp-5Hyl-COL23A1, 3x4Hyp-3Hyp-5Hyl-COL24A1, 3x4Hyp-3Hyp-5Hyl-COL25A1(1-654), 3x4Hyp-3Hyp-5Hyl-COL26A1, 3x4Hyp-3Hyp-5Hyl-COL27A1(42-1860), 3x4Hyp-3Hyp-5Hyl-COL28A1, 3x4Hyp-3Hyp-5Hyl-COL11A2, 3x4Hyp-3Hyp-5Hyl-COL4A1(28-1669)
  3x4Hyp-3Hyp-5Hyl-COL1A1(23-1464): with 3 x (2S,4R)-4-hydroxyproline, (2S,3S)-3-hydroxyproline, (2S,5R)-5-hydroxylysine
  3x4Hyp-3Hyp-5Hyl-COL2A1(26-1487): with 3 x (2S,4R)-4-hydroxyproline, (2S,3S)-3-hydroxyproline, (2S,5R)-5-hydroxylysine
  3x4Hyp-3Hyp-5Hyl-COL3A1(24-1466): with 3 x (2S,4R)-4-hydroxyproline, (2S,3S)-3-hydroxyproline, (2S,5R)-5-hydroxylysine
  3x4Hyp-3Hyp-5Hyl-COL5A1(38-1838): with 3 x (2S,4R)-4-hydroxyproline, (2S,3S)-3-hydroxyproline, (2S,5R)-5-hydroxylysine
  3x4Hyp-3Hyp-5Hyl-COL6A1: with 3 x (2S,4R)-4-hydroxyproline, (2S,3S)-3-hydroxyproline, (2S,5R)-5-hydroxylysine
  3x4Hyp-3Hyp-5Hyl-COL7A1: with 3 x (2S,4R)-4-hydroxyproline, (2S,3S)-3-hydroxyproline, (2S,5R)-5-hydroxylysine
  3x4Hyp-3Hyp-5Hyl-COL1A2(23-1366): with 3 x (2S,4R)-4-hydroxyproline, (2S,3S)-3-hydroxyproline, (2S,5R)-5-hydroxylysine
  3x4Hyp-3Hyp-5Hyl-COL4A2(26-1712): with 3 x (2S,4R)-4-hydroxyproline, (2S,3S)-3-hydroxyproline, (2S,5R)-5-hydroxylysine
  3x4Hyp-3Hyp-5Hyl-COL9A2: with 3 x (2S,4R)-4-hydroxyproline, (2S,3S)-3-hydroxyproline, (2S,5R)-5-hydroxylysine
  3x4Hyp-3Hyp-5Hyl-COL5A2(27-1499): with 3 x (2S,4R)-4-hydroxyproline, (2S,3S)-3-hydroxyproline, (2S,5R)-5-hydroxylysine
  3x4Hyp-3Hyp-5Hyl-COL6A2: with 3 x (2S,4R)-4-hydroxyproline, (2S,3S)-3-hydroxyproline, (2S,5R)-5-hydroxylysine
  3x4Hyp-3Hyp-5Hyl-COL8A2: with 3 x (2S,4R)-4-hydroxyproline, (2S,3S)-3-hydroxyproline, (2S,5R)-5-hydroxylysine
  3x4Hyp-3Hyp-5Hyl-COL4A3(29-1670): with 3 x (2S,4R)-4-hydroxyproline, (2S,3S)-3-hydroxyproline, (2S,5R)-5-hydroxylysine
  3x4Hyp-3Hyp-5Hyl-COL9A3: with (2S,3S)-3-hydroxyproline, 3 x (2S,4R)-4-hydroxyproline, (2S,5R)-5-hydroxylysine
  3,4-Hyp 5-Hyl collagen alpha-3(V) propeptide (COL5A3): with 3 x (2S,4R)-4-hydroxyproline, (2S,3S)-3-hydroxyproline, (2S,5R)-5-hydroxylysine
  3x4Hyp-3Hyp-5Hyl-COL6A3(26-3177): with 3 x (2S,4R)-4-hydroxyproline, (2S,3S)-3-hydroxyproline, (2S,5R)-5-hydroxylysine
  3x4Hyp-3Hyp-5Hyl-COL4A4: with 3 x (2S,4R)-4-hydroxyproline, (2S,3S)-3-hydroxyproline, (2S,5R)-5-hydroxylysine
  3x4Hyp-3Hyp-5Hyl-COL4A5: with 3 x (2S,4R)-4-hydroxyproline, (2S,3S)-3-hydroxyproline, (2S,5R)-5-hydroxylysine
  3Hyp-4Hyp-5Hyl-COL6A5: with (2S,4R)-4-hydroxyproline, (2S,3S)-3-hydroxyproline, (2S,5R)-5-hydroxylysine
  3x4Hyp-3Hyp-5Hyl-COL4A6: with 3 x (2S,4R)-4-hydroxyproline, (2S,3S)-3-hydroxyproline, (2S,5R)-5-hydroxylysine
  3Hyp-4Hyp-5Hyl-COL6A6: with (2S,4R)-4-hydroxyproline, (2S,3S)-3-hydroxyproline, (2S,5R)-5-hydroxylysine
  3x4Hyp-3Hyp-5Hyl-COL9A1: with 3 x (2S,4R)-4-hydroxyproline, (2S,3S)-3-hydroxyproline, (2S,5R)-5-hydroxylysine
  3x4Hyp-3Hyp-5Hyl-COL8A1(28-744): with 3 x (2S,4R)-4-hydroxyproline, (2S,3S)-3-hydroxyproline, (2S,5R)-5-hydroxylysine
  3x4Hyp-3Hyp-5Hyl-COL10A1: with 3 x (2S,4R)-4-hydroxyproline, (2S,3S)-3-hydroxyproline, (2S,5R)-5-hydroxylysine
  3x4Hyp-3Hyp-5Hyl-COL11A1(36-1806): with 3 x (2S,4R)-4-hydroxyproline, (2S,3S)-3-hydroxyproline, (2S,5R)-5-hydroxylysine
  3x4Hyp-3Hyp-5Hyl-COL12A1: with 3 x (2S,4R)-4-hydroxyproline, (2S,3S)-3-hydroxyproline, (2S,5R)-5-hydroxylysine
  3x4Hyp-3Hyp-5Hyl-COL13A1: with 3 x (2S,4R)-4-hydroxyproline, (2S,3S)-3-hydroxyproline, (2S,5R)-5-hydroxylysine
  3x4Hyp-3Hyp-5Hyl-COL14A1: with 3 x (2S,4R)-4-hydroxyproline, (2S,3S)-3-hydroxyproline, (2S,5R)-5-hydroxylysine
  3x4Hyp-3Hyp-5Hyl-COL19A1: with 3 x (2S,4R)-4-hydroxyproline, (2S,3S)-3-hydroxyproline, (2S,5R)-5-hydroxylysine
  3x4Hyp-3Hyp-5Hyl-COL15A1(28-1388): with 3 x (2S,4R)-4-hydroxyproline, (2S,3S)-3-hydroxyproline, (2S,5R)-5-hydroxylysine
  3x4Hyp-3Hyp-5Hyl-COL16A1: with 3 x (2S,4R)-4-hydroxyproline, (2S,3S)-3-hydroxyproline, (2S,5R)-5-hydroxylysine
  3x4Hyp-3Hyp-5Hyl-COL17A1(1-1497): with 3 x (2S,4R)-4-hydroxyproline, (2S,3S)-3-hydroxyproline, (2S,5R)-5-hydroxylysine
  3x4Hyp-3Hyp-5Hyl-COL18A1(24-1754): with 3 x (2S,4R)-4-hydroxyproline, (2S,3S)-3-hydroxyproline, (2S,5R)-5-hydroxylysine
  3x4Hyp-3Hyp-5Hyl-COL20A1: with 3 x (2S,4R)-4-hydroxyproline, (2S,3S)-3-hydroxyproline, (2S,5R)-5-hydroxylysine
  3x4Hyp-3Hyp-5Hyl-COL21A1: with 3 x (2S,4R)-4-hydroxyproline, (2S,3S)-3-hydroxyproline, (2S,5R)-5-hydroxylysine
  3x4Hyp-3Hyp-5Hyl-COL22A1: with 3 x (2S,4R)-4-hydroxyproline, (2S,3S)-3-hydroxyproline, (2S,5R)-5-hydroxylysine
  3x4Hyp-3Hyp-5Hyl-COL23A1: with 3 x (2S,4R)-4-hydroxyproline, (2S,3S)-3-hydroxyproline, (2S,5R)-5-hydroxylysine
  3x4Hyp-3Hyp-5Hyl-COL24A1: with 3 x (2S,4R)-4-hydroxyproline, (2S,3S)-3-hydroxyproline, (2S,5R)-5-hydroxylysine
  3x4Hyp-3Hyp-5Hyl-COL25A1(1-654): with 3 x (2S,4R)-4-hydroxyproline, (2S,3S)-3-hydroxyproline, (2S,5R)-5-hydroxylysine
  3x4Hyp-3Hyp-5Hyl-COL26A1: with 3 x (2S,4R)-4-hydroxyproline, (2S,3S)-3-hydroxyproline, (2S,5R)-5-hydroxylysine
  3x4Hyp-3Hyp-5Hyl-COL27A1(42-1860): with 3 x (2S,4R)-4-hydroxyproline, (2S,3S)-3-hydroxyproline, (2S,5R)-5-hydroxylysine
  3x4Hyp-3Hyp-5Hyl-COL28A1: with 3 x (2S,4R)-4-hydroxyproline, (2S,3S)-3-hydroxyproline, (2S,5R)-5-hydroxylysine
  3x4Hyp-3Hyp-5Hyl-COL11A2: with 3 x (2S,4R)-4-hydroxyproline, (2S,3S)-3-hydroxyproline, (2S,5R)-5-hydroxylysine
  3x4Hyp-3Hyp-5Hyl-COL4A1(28-1669): with 3 x (2S,4R)-4-hydroxyproline, (2S,3S)-3-hydroxyproline, (2S,5R)-5-hydroxylysine
  4-Hyp, 5-Hyl collagen propeptides = any of 3x4Hyp-5Hyl-COL1A1(23-1464), 3x4Hyp-5Hyl-COL2A1(26-1487), 3x4Hyp-5Hyl-COL3A1(24-1466), 3x4Hyp-5Hyl-COL5A1(38-1838), 3x4Hyp-5Hyl-COL6A1, 3x4Hyp-5Hyl-COL7A1, 3x4Hyp-5Hyl-COL8A1(28-744), 3x4Hyp-5Hyl-COL9A1, 3x4Hyp-5Hyl-COL10A1, 3x4Hyp-5Hyl-COL11A1(36-1806), 3x4Hyp-5Hyl-COL12A1, 3x4Hyp-5Hyl-COL13A1, 3x4Hyp-5Hyl-COL14A1, 3x4Hyp-5Hyl-COL15A1(28-1388), 3x4Hyp-5Hyl-COL16A1, 3x4Hyp-5Hyl-COL17A1(1-1497), 3x4Hyp-5Hyl-COL18A1(24-1754), 3x4Hyp-5Hyl-COL19A1, 3x4Hyp-5Hyl-COL20A1, 3x4Hyp-5Hyl-COL21A1, 3x4Hyp-5Hyl-COL22A1, 3x4Hyp-5Hyl-COL23A1, 3x4Hyp-5Hyl-COL24A1, 3x4Hyp-5Hyl-COL25A1(1-654), 3x4Hyp-5Hyl-COL1A2(23-1366), 3x4Hyp-5Hyl-COL4A2(26-1712), 3x4Hyp-5Hyl-COL5A2(27-1499), 3x4Hyp-5Hyl-COL6A2, 3x4Hyp-5Hyl-COL8A2, 3x4Hyp-5Hyl-COL11A2, 3x4Hyp-5Hyl-COL4A3, 3x4Hyp-5Hyl-COL9A3, 3x4Hyp-5Hyl-COL5A3, 3x4Hyp-5Hyl-COL6A3(26-3177), 3x4Hyp-5Hyl-COL4A4, 3x4Hyp-5Hyl-COL4A5, 4Hyp-5Hyl-COL6A5, 3x4Hyp-5Hyl-COL4A6, 4Hyp-5Hyl-COL6A6, 3x4Hyp-5Hyl-COL26A1, 3x4Hyp-5Hyl-COL27A1(42-1860), 3x4Hyp-5Hyl-COL28A1, 3x4Hyp-5Hyl-COL9A2, 3x4Hyp-5Hyl-COL4A1(28-1669)
  3x4Hyp-5Hyl-COL1A1(23-1464): with 3 x (2S,4R)-4-hydroxyproline, (2S,5R)-5-hydroxylysine
  3x4Hyp-5Hyl-COL2A1(26-1487): with 3 x (2S,4R)-4-hydroxyproline, (2S,5R)-5-hydroxylysine
  3x4Hyp-5Hyl-COL3A1(24-1466): with 3 x (2S,4R)-4-hydroxyproline, (2S,5R)-5-hydroxylysine
  3x4Hyp-5Hyl-COL5A1(38-1838): with 3 x (2S,4R)-4-hydroxyproline, (2S,5R)-5-hydroxylysine
  3x4Hyp-5Hyl-COL6A1: with 3 x (2S,4R)-4-hydroxyproline, (2S,5R)-5-hydroxylysine
  3x4Hyp-5Hyl-COL7A1: with 3 x (2S,4R)-4-hydroxyproline, (2S,5R)-5-hydroxylysine
  3x4Hyp-5Hyl-COL8A1(28-744): with 3 x (2S,4R)-4-hydroxyproline, (2S,5R)-5-hydroxylysine
  3x4Hyp-5Hyl-COL9A1: with 3 x (2S,4R)-4-hydroxyproline, (2S,5R)-5-hydroxylysine
  3x4Hyp-5Hyl-COL10A1: with 3 x (2S,4R)-4-hydroxyproline, (2S,5R)-5-hydroxylysine
  3x4Hyp-5Hyl-COL11A1(36-1806): with 3 x (2S,4R)-4-hydroxyproline, (2S,5R)-5-hydroxylysine
  3x4Hyp-5Hyl-COL12A1: with 3 x (2S,4R)-4-hydroxyproline, (2S,5R)-5-hydroxylysine
  3x4Hyp-5Hyl-COL13A1: with 3 x (2S,4R)-4-hydroxyproline, (2S,5R)-5-hydroxylysine
  3x4Hyp-5Hyl-COL14A1: with 3 x (2S,4R)-4-hydroxyproline, (2S,5R)-5-hydroxylysine
  3x4Hyp-5Hyl-COL15A1(28-1388): with 3 x (2S,4R)-4-hydroxyproline, (2S,5R)-5-hydroxylysine
  3x4Hyp-5Hyl-COL16A1: with 3 x (2S,4R)-4-hydroxyproline, (2S,5R)-5-hydroxylysine
  3x4Hyp-5Hyl-COL17A1(1-1497): with 3 x (2S,4R)-4-hydroxyproline, (2S,5R)-5-hydroxylysine
  3x4Hyp-5Hyl-COL18A1(24-1754): with 3 x (2S,4R)-4-hydroxyproline, (2S,5R)-5-hydroxylysine
  3x4Hyp-5Hyl-COL19A1: with 3 x (2S,4R)-4-hydroxyproline, (2S,5R)-5-hydroxylysine
  3x4Hyp-5Hyl-COL20A1: with 3 x (2S,4R)-4-hydroxyproline, (2S,5R)-5-hydroxylysine
  3x4Hyp-5Hyl-COL21A1: with 3 x (2S,4R)-4-hydroxyproline, (2S,5R)-5-hydroxylysine
  3x4Hyp-5Hyl-COL22A1: with 3 x (2S,4R)-4-hydroxyproline, (2S,5R)-5-hydroxylysine
  3x4Hyp-5Hyl-COL23A1: with 3 x (2S,4R)-4-hydroxyproline, (2S,5R)-5-hydroxylysine
  3x4Hyp-5Hyl-COL24A1: with 3 x (2S,4R)-4-hydroxyproline, (2S,5R)-5-hydroxylysine
  3x4Hyp-5Hyl-COL25A1(1-654): with 3 x (2S,4R)-4-hydroxyproline, (2S,5R)-5-hydroxylysine
  3x4Hyp-5Hyl-COL1A2(23-1366): with 3 x (2S,4R)-4-hydroxyproline, (2S,5R)-5-hydroxylysine
  3x4Hyp-5Hyl-COL4A2(26-1712): with 3 x (2S,4R)-4-hydroxyproline, (2S,5R)-5-hydroxylysine
  3x4Hyp-5Hyl-COL5A2(27-1499): with 3 x (2S,4R)-4-hydroxyproline, (2S,5R)-5-hydroxylysine
  3x4Hyp-5Hyl-COL6A2: with 3 x (2S,4R)-4-hydroxyproline, (2S,5R)-5-hydroxylysine
  3x4Hyp-5Hyl-COL8A2: with 3 x (2S,4R)-4-hydroxyproline, (2S,5R)-5-hydroxylysine
  3x4Hyp-5Hyl-COL11A2: with 3 x (2S,4R)-4-hydroxyproline, (2S,5R)-5-hydroxylysine
  3x4Hyp-5Hyl-COL4A3: with 3 x (2S,4R)-4-hydroxyproline, (2S,5R)-5-hydroxylysine
  3x4Hyp-5Hyl-COL9A3: with 3 x (2S,4R)-4-hydroxyproline, (2S,5R)-5-hydroxylysine
  3x4Hyp-5Hyl-COL5A3: with 3 x (2S,4R)-4-hydroxyproline, (2S,5R)-5-hydroxylysine
  3x4Hyp-5Hyl-COL6A3(26-3177): with 3 x (2S,4R)-4-hydroxyproline, (2S,5R)-5-hydroxylysine
  3x4Hyp-5Hyl-COL4A4: with 3 x (2S,4R)-4-hydroxyproline, (2S,5R)-5-hydroxylysine
  3x4Hyp-5Hyl-COL4A5: with 3 x (2S,4R)-4-hydroxyproline, (2S,5R)-5-hydroxylysine
  4Hyp-5Hyl-COL6A5: with (2S,4R)-4-hydroxyproline, (2S,5R)-5-hydroxylysine
  3x4Hyp-5Hyl-COL4A6: with 3 x (2S,4R)-4-hydroxyproline, (2S,5R)-5-hydroxylysine
  4Hyp-5Hyl-COL6A6: with (2S,4R)-4-hydroxyproline, (2S,5R)-5-hydroxylysine
  3x4Hyp-5Hyl-COL26A1: with 3 x (2S,4R)-4-hydroxyproline, (2S,5R)-5-hydroxylysine
  3x4Hyp-5Hyl-COL27A1(42-1860): with 3 x (2S,4R)-4-hydroxyproline, (2S,5R)-5-hydroxylysine
  3x4Hyp-5Hyl-COL28A1: with 3 x (2S,4R)-4-hydroxyproline, (2S,5R)-5-hydroxylysine
  3x4Hyp-5Hyl-COL9A2: with 3 x (2S,4R)-4-hydroxyproline, (2S,5R)-5-hydroxylysine
  3x4Hyp-5Hyl-COL4A1(28-1669): with 3 x (2S,4R)-4-hydroxyproline, (2S,5R)-5-hydroxylysine
  COLGALT1,COLGALT2:Lysyl hydroxylated collagen propeptides = complex of COLGALT1,COLGALT2, Lysyl hydroxylated collagen propeptides
PMID: 5101159, 20470363, 404321, 19075007, 10222355
Leads to: step 9

(9) Galactosylation of collagen propeptide hydroxylysines by procollagen galactosyltransferases 1, 2
Inputs: COLGALT1,COLGALT2:Lysyl hydroxylated collagen propeptides + UDP-Gal
Outputs: UDP + COLGALT1,COLGALT2:Galactosyl-hydroxylysyl collagen propeptides
Takes place in: endoplasmic reticulum lumen
Catalyst: COLGALT1,COLGALT2:Lysyl hydroxylated collagen propeptides, procollagen galactosyltransferase activity (active unit: COLGALT1,COLGALT2) (EC 2.4.1.50)
Hydroxylysine glycosides are specific to collagen. Collagen glycosylation takes place in the endoplasmic reticulum before triple-helix formation. Either galactose or glucose-galactose are attached to approximately one third of hydroxylysine residues by specific transferases, beta(1-O)galactosyl- and alpha(1-2)glucosyltransferase, forming galactosyl hydroxylysine (Gal-Hyl) and glucosyl-galactosyl hydroxylysine (Glu-Gal-Hyl) respectively. The genes GLT25D1 and GLT25D2 encode galactosyltransferases that are active with various types of collagen and the serum mannose-binding lectin MBL, which also contains a collagen domain. GLT25D1 gene is constitutively expressed in human tissues, whereas the GLT25D2 gene was found to be expressed only at low levels in the nervous system. These galactosyltransferases convert 5-hydroxylysine to 5-galactosyl hydroxylysine (Gal-Hyl). The extent of hydroxylysine galactosylation is variable between collagen types and locations; it is particularly common in bone type I collagen (Al-Dehaimi et al. 1999). Although the fraction of hydroxylysine residues that are glycosylated does not differ between skin and bone (the major sources of type I collagen) the pattern of hydroxylysine glycosylation is different. Glu-Gal-Hyl predominates in skin, where the Glu-Gal-Hyl/Gal-Hyl ratio is approximately 2 (Pinnell et al. 1971), whereas Gal-Hyl predominates in bone, where the Glu-Gal-Hyl/Gal-Hyl ratio is 0.47 (Krane et al. 1977).
Where:
  UDP-Gal = UDP-alpha-D-galactose(2-)
  COLGALT1,COLGALT2:Galactosyl-hydroxylysyl collagen propeptides = complex of COLGALT1,COLGALT2, Galactosyl-hydroxylysyl collagen propeptides
  Galactosyl-hydroxylysyl collagen propeptides = any of 5-Gal-Hyl collagen propeptides, 4-Hyp 5-Gal-Hyl collagen propeptides, 3,4-Hyp 5-Gal-Hyl collagen propeptides
  5-Gal-Hyl collagen propeptides = any of GalHyl-COL1A1(23-1464), GalHyl-COL2A1(26-1487), GalHyl-COL3A1(24-1466), GalHyl-COL5A1(38-1838), GalHyl-COL6A1, GalHyl-COL7A1, GalHyl-COL1A2(23-1366), GalHyl-COL4A2(26-1712), GalHyl-COL9A2, GalHyl-COL5A2(27-1499), GalHyl-COL6A2, GalHyl-COL8A2, GalHyl-COL11A2, GalHyl-COL4A3, GalHyl-COL9A3, GalHyl-COL5A3, GalHyl-COL6A3(26-3177), GalHyl-COL4A4, GalHyl-COL4A5, GalHyl-COL6A5, GalHyl-COL4A6, GalHyl-COL9A1, GalHyl-COL8A1(28-744), GalHyl-COL10A1, GalHyl-COL11A1(36-1806), GalHyl-COL12A1, GalHyl-COL13A1, GalHyl-COL14A1, GalHyl-COL19A1, GalHyl-COL15A1(28-1388), GalHyl-COL16A1, GalHyl-COL17A1(1-1497), GalHyl-COL18A1(24-1754), GalHyl-COL20A1, GalHyl-COL21A1, GalHyl-COL22A1, GalHyl-COL23A1, GalHyl-COL24A1, GalHyl-COL25A1(1-654), GalHyl-COL26A1, GalHyl-COL27A1(42-1860), GalHyl-COL28A1, GalHyl-COL6A6, GalHyl-COL4A1(24-1669)
  GalHyl-COL1A1(23-1464): with O5-galactosyl-L-hydroxylysine
  GalHyl-COL2A1(26-1487): with O5-galactosyl-L-hydroxylysine
  GalHyl-COL3A1(24-1466): with O5-galactosyl-L-hydroxylysine
  GalHyl-COL5A1(38-1838): with O5-galactosyl-L-hydroxylysine
  GalHyl-COL6A1: with O5-galactosyl-L-hydroxylysine
  GalHyl-COL7A1: with O5-galactosyl-L-hydroxylysine
  GalHyl-COL1A2(23-1366): with O5-galactosyl-L-hydroxylysine
  GalHyl-COL4A2(26-1712): with O5-galactosyl-L-hydroxylysine
  GalHyl-COL9A2: with O5-galactosyl-L-hydroxylysine
  GalHyl-COL5A2(27-1499): with O5-galactosyl-L-hydroxylysine
  GalHyl-COL6A2: with O5-galactosyl-L-hydroxylysine
  GalHyl-COL8A2: with O5-galactosyl-L-hydroxylysine
  GalHyl-COL11A2: with O5-galactosyl-L-hydroxylysine
  GalHyl-COL4A3: with O5-galactosyl-L-hydroxylysine
  GalHyl-COL9A3: with O5-galactosyl-L-hydroxylysine
  GalHyl-COL5A3: with O5-galactosyl-L-hydroxylysine
  GalHyl-COL6A3(26-3177): with O5-galactosyl-L-hydroxylysine
  GalHyl-COL4A4: with O5-galactosyl-L-hydroxylysine
  GalHyl-COL4A5: with O5-galactosyl-L-hydroxylysine
  GalHyl-COL6A5: with O5-galactosyl-L-hydroxylysine
  GalHyl-COL4A6: with O5-galactosyl-L-hydroxylysine
  GalHyl-COL9A1: with O5-galactosyl-L-hydroxylysine
  GalHyl-COL8A1(28-744): with O5-galactosyl-L-hydroxylysine
  GalHyl-COL10A1: with O5-galactosyl-L-hydroxylysine
  GalHyl-COL11A1(36-1806): with O5-galactosyl-L-hydroxylysine
  GalHyl-COL12A1: with O5-galactosyl-L-hydroxylysine
  GalHyl-COL13A1: with O5-galactosyl-L-hydroxylysine
  GalHyl-COL14A1: with O5-galactosyl-L-hydroxylysine
  GalHyl-COL19A1: with O5-galactosyl-L-hydroxylysine
  GalHyl-COL15A1(28-1388): with O5-galactosyl-L-hydroxylysine
  GalHyl-COL16A1: with O5-galactosyl-L-hydroxylysine
  GalHyl-COL17A1(1-1497): with O5-galactosyl-L-hydroxylysine
  GalHyl-COL18A1(24-1754): with O5-galactosyl-L-hydroxylysine
  GalHyl-COL20A1: with O5-galactosyl-L-hydroxylysine
  GalHyl-COL21A1: with O5-galactosyl-L-hydroxylysine
  GalHyl-COL22A1: with O5-galactosyl-L-hydroxylysine
  GalHyl-COL23A1: with O5-galactosyl-L-hydroxylysine
  GalHyl-COL24A1: with O5-galactosyl-L-hydroxylysine
  GalHyl-COL25A1(1-654): with O5-galactosyl-L-hydroxylysine
  GalHyl-COL26A1: with O5-galactosyl-L-hydroxylysine
  GalHyl-COL27A1(42-1860): with O5-galactosyl-L-hydroxylysine
  GalHyl-COL28A1: with O5-galactosyl-L-hydroxylysine
  GalHyl-COL6A6: with O5-galactosyl-L-hydroxylysine
  GalHyl-COL4A1(24-1669): with O5-galactosyl-L-hydroxylysine
  4-Hyp 5-Gal-Hyl collagen propeptides = any of 3x4Hyp-GalHyl-COL1A1(23-1464), 3x4Hyp-GalHyl-COL2A1(26-1487), 3x4Hyp-GalHyl-COL3A1(24-1466), 3x4Hyp-GalHyl-COL5A1(38-1838), 3x4Hyp-GalHyl-COL6A1, 3x4Hyp-GalHyl-COL7A1, 3x4Hyp-GalHyl-COL1A2(23-1366), 3x4Hyp-GalHyl-COL4A2(26-1712), 3x4Hyp-GalHyl-COL9A2, 3x4Hyp-GalHyl-COL5A2(27-1499), 3x4Hyp-GalHyl-COL6A2, 3x4Hyp-GalHyl-COL8A2, 3x4Hyp-GalHyl-COL11A2, 3x4Hyp-GalHyl-COL4A3(29-1670), 3x4Hyp-GalHyl-COL9A3, 3x4Hyp-GalHyl-COL5A3, 3x4Hyp-GalHyl-COL6A3(26-3177), 3x4Hyp-GalHyl-COL4A4, 3x4Hyp-GalHyl-COL4A5, 4Hyp-GalHyl-COL6A5, 3x4Hyp-GalHyl-COL4A6, 4Hyp-GalHyl-COL6A6, 3x4Hyp-GalHyl-COL9A1, 3x4Hyp-GalHyl-COL8A1(28-744), 3x4Hyp-GalHyl-COL10A1, 3x4Hyp-GalHyl-COL11A1(36-1806), 3x4Hyp-GalHyl-COL12A1, 3x4Hyp-GalHyl-COL13A1, 3x4Hyp-GalHyl-COL14A1, 3x4Hyp-GalHyl-COL19A1, 3x4Hyp-GalHyl-COL15A1(28-1388), 3x4Hyp-GalHyl-COL16A1, 3x4Hyp-GalHyl-COL17A1(1-1497), 3x4Hyp-GalHyl-COL18A1(24-1754), 3x4Hyp-GalHyl-COL20A1, 3x4Hyp-GalHyl-COL21A1, 3x4Hyp-GalHyl-COL22A1, 3x4Hyp-GalHyl-COL23A1, 3x4Hyp-GalHyl-COL24A1, 3x4Hyp-GalHyl-COL25A1(1-654), 3x4Hyp-GalHyl-COL26A1, 3x4Hyp-GalHyl-COL27A1(42-1860), 3x4Hyp-GalHyl-COL28A1, 3x4Hyp-GalHyl-COL4A1(28-1669)
  3x4Hyp-GalHyl-COL1A1(23-1464): with 3 x (2S,4R)-4-hydroxyproline, O5-galactosyl-L-hydroxylysine
  3x4Hyp-GalHyl-COL2A1(26-1487): with 3 x (2S,4R)-4-hydroxyproline, O5-galactosyl-L-hydroxylysine
  3x4Hyp-GalHyl-COL3A1(24-1466): with 3 x (2S,4R)-4-hydroxyproline, O5-galactosyl-L-hydroxylysine
  3x4Hyp-GalHyl-COL5A1(38-1838): with 3 x (2S,4R)-4-hydroxyproline, O5-galactosyl-L-hydroxylysine
  3x4Hyp-GalHyl-COL6A1: with 3 x (2S,4R)-4-hydroxyproline, O5-galactosyl-L-hydroxylysine
  3x4Hyp-GalHyl-COL7A1: with 3 x (2S,4R)-4-hydroxyproline, O5-galactosyl-L-hydroxylysine
  3x4Hyp-GalHyl-COL1A2(23-1366): with 3 x (2S,4R)-4-hydroxyproline, O5-galactosyl-L-hydroxylysine
  3x4Hyp-GalHyl-COL4A2(26-1712): with 3 x (2S,4R)-4-hydroxyproline, O5-galactosyl-L-hydroxylysine
  3x4Hyp-GalHyl-COL9A2: with 3 x (2S,4R)-4-hydroxyproline, O5-galactosyl-L-hydroxylysine
  3x4Hyp-GalHyl-COL5A2(27-1499): with 3 x (2S,4R)-4-hydroxyproline, O5-galactosyl-L-hydroxylysine
  3x4Hyp-GalHyl-COL6A2: with 3 x (2S,4R)-4-hydroxyproline, O5-galactosyl-L-hydroxylysine
  3x4Hyp-GalHyl-COL8A2: with 3 x (2S,4R)-4-hydroxyproline, O5-galactosyl-L-hydroxylysine
  3x4Hyp-GalHyl-COL11A2: with 3 x (2S,4R)-4-hydroxyproline, O5-galactosyl-L-hydroxylysine
  3x4Hyp-GalHyl-COL4A3(29-1670): with 3 x (2S,4R)-4-hydroxyproline, O5-galactosyl-L-hydroxylysine
  3x4Hyp-GalHyl-COL9A3: with 3 x (2S,4R)-4-hydroxyproline, O5-galactosyl-L-hydroxylysine
  3x4Hyp-GalHyl-COL5A3: with 3 x (2S,4R)-4-hydroxyproline, O5-galactosyl-L-hydroxylysine
  3x4Hyp-GalHyl-COL6A3(26-3177): with 3 x (2S,4R)-4-hydroxyproline, O5-galactosyl-L-hydroxylysine
  3x4Hyp-GalHyl-COL4A4: with 3 x (2S,4R)-4-hydroxyproline, O5-galactosyl-L-hydroxylysine
  3x4Hyp-GalHyl-COL4A5: with 3 x (2S,4R)-4-hydroxyproline, O5-galactosyl-L-hydroxylysine
  4Hyp-GalHyl-COL6A5: with (2S,4R)-4-hydroxyproline, O5-galactosyl-L-hydroxylysine
  3x4Hyp-GalHyl-COL4A6: with 3 x (2S,4R)-4-hydroxyproline, O5-galactosyl-L-hydroxylysine
  4Hyp-GalHyl-COL6A6: with (2S,4R)-4-hydroxyproline, O5-galactosyl-L-hydroxylysine
  3x4Hyp-GalHyl-COL9A1: with 3 x (2S,4R)-4-hydroxyproline, O5-galactosyl-L-hydroxylysine
  3x4Hyp-GalHyl-COL8A1(28-744): with 3 x (2S,4R)-4-hydroxyproline, O5-galactosyl-L-hydroxylysine
  3x4Hyp-GalHyl-COL10A1: with 3 x (2S,4R)-4-hydroxyproline, O5-galactosyl-L-hydroxylysine
  3x4Hyp-GalHyl-COL11A1(36-1806): with 3 x (2S,4R)-4-hydroxyproline, O5-galactosyl-L-hydroxylysine
  3x4Hyp-GalHyl-COL12A1: with 3 x (2S,4R)-4-hydroxyproline, O5-galactosyl-L-hydroxylysine
  3x4Hyp-GalHyl-COL13A1: with 3 x (2S,4R)-4-hydroxyproline, O5-galactosyl-L-hydroxylysine
  3x4Hyp-GalHyl-COL14A1: with 3 x (2S,4R)-4-hydroxyproline, O5-galactosyl-L-hydroxylysine
  3x4Hyp-GalHyl-COL19A1: with 3 x (2S,4R)-4-hydroxyproline, O5-galactosyl-L-hydroxylysine
  3x4Hyp-GalHyl-COL15A1(28-1388): with 3 x (2S,4R)-4-hydroxyproline, O5-galactosyl-L-hydroxylysine
  3x4Hyp-GalHyl-COL16A1: with 3 x (2S,4R)-4-hydroxyproline, O5-galactosyl-L-hydroxylysine
  3x4Hyp-GalHyl-COL17A1(1-1497): with 3 x (2S,4R)-4-hydroxyproline, O5-galactosyl-L-hydroxylysine
  3x4Hyp-GalHyl-COL18A1(24-1754): with 3 x (2S,4R)-4-hydroxyproline, O5-galactosyl-L-hydroxylysine
  3x4Hyp-GalHyl-COL20A1: with 3 x (2S,4R)-4-hydroxyproline, O5-galactosyl-L-hydroxylysine
  3x4Hyp-GalHyl-COL21A1: with 3 x (2S,4R)-4-hydroxyproline, O5-galactosyl-L-hydroxylysine
  3x4Hyp-GalHyl-COL22A1: with 3 x (2S,4R)-4-hydroxyproline, O5-galactosyl-L-hydroxylysine
  3x4Hyp-GalHyl-COL23A1: with 3 x (2S,4R)-4-hydroxyproline, O5-galactosyl-L-hydroxylysine
  3x4Hyp-GalHyl-COL24A1: with 3 x (2S,4R)-4-hydroxyproline, O5-galactosyl-L-hydroxylysine
  3x4Hyp-GalHyl-COL25A1(1-654): with 3 x (2S,4R)-4-hydroxyproline, O5-galactosyl-L-hydroxylysine
  3x4Hyp-GalHyl-COL26A1: with 3 x (2S,4R)-4-hydroxyproline, O5-galactosyl-L-hydroxylysine
  3x4Hyp-GalHyl-COL27A1(42-1860): with 3 x (2S,4R)-4-hydroxyproline, O5-galactosyl-L-hydroxylysine
  3x4Hyp-GalHyl-COL28A1: with 3 x (2S,4R)-4-hydroxyproline, O5-galactosyl-L-hydroxylysine
  3x4Hyp-GalHyl-COL4A1(28-1669): with 3 x (2S,4R)-4-hydroxyproline, O5-galactosyl-L-hydroxylysine
  3,4-Hyp 5-Gal-Hyl collagen propeptides = any of 3x4Hyp-3Hyp-GalHyl-COL1A1(23-1464), 3x4Hyp-3Hyp-GalHyl-COL2A1(26-1487), 3x4Hyp-3Hyp-GalHyl-COL3A1(24-1466), 3x4Hyp-3Hyp-GalHyl-COL5A1(38-1838), 3x4Hyp-3Hyp-GalHyl-COL6A1, 3x4Hyp-3Hyp-GalHyl-COL7A1, 3x4Hyp-3Hyp-GalHyl-COL8A1(28-744), 3x4Hyp-3Hyp-GalHyl-COL9A1, 3x4Hyp-3Hyp-GalHyl-COL10A1, 3x4Hyp-3Hyp-GalHyl-COL11A1(36-1806), 3x4Hyp-3Hyp-GalHyl-COL12A1, 3x4Hyp-3Hyp-GalHyl-COL13A1, 3x4Hyp-3Hyp-GalHyl-COL14A1, 3x4Hyp-3Hyp-GalHyl-COL15A1(28-1388), 3x4Hyp-3Hyp-GalHyl-COL16A1, 3x4Hyp-3Hyp-GalHyl-COL17A1(1-1497), 3x4Hyp-3Hyp-GalHyl-COL18A1(24-1754), 3x4Hyp-3Hyp-GalHyl-COL19A1, 3x4Hyp-3Hyp-GalHyl-COL20A1, 3x4Hyp-3Hyp-GalHyl-COL21A1, 3x4Hyp-3Hyp-GalHyl-COL22A1, 3x4Hyp-3Hyp-GalHyl-COL23A1, 3x4Hyp-3Hyp-GalHyl-COL24A1, 3x4Hyp-3Hyp-GalHyl-COL25A1(1-654), 3x4Hyp-3Hyp-GalHyl-COL26A1, 3x4Hyp-3Hyp-GalHyl-COL27A1(42-1860), 3x4Hyp-3Hyp-GalHyl-COL28A1, 3x4Hyp-3Hyp-GalHyl-COL1A2(23-1366), 3x4Hyp-3Hyp-GalHyl-COL4A2(26-1712), 3x4Hyp-3Hyp-GalHyl-COL5A2(27-1499), 3x4Hyp-3Hyp-GalHyl-COL6A2(257-1019), 3x4Hyp-3Hyp-GalHyl-COL8A2, 3x4Hyp-3Hyp-GalHyl-COL9A2, 3x4Hyp-3Hyp-GalHyl-COL11A2, 3x4Hyp-3Hyp-GalHyl-COL4A3(29-1670), 3x4Hyp-3Hyp-GalHyl-COL5A3, 3x4Hyp-3Hyp-GalHyl-COL6A3(26-3177
), 3x4Hyp-3Hyp-GalHyl-COL9A3, 3x4Hyp-3Hyp-GalHyl-COL4A4, 3x4Hyp-3Hyp-GalHyl-COL4A5, 3Hyp-4Hyp-GalHyl-COL6A5, 3x4Hyp-3Hyp-GalHyl-COL4A6, 3Hyp-4Hyp-GalHyl-COL6A6, 3x4Hyp-3Hyp-GalHyl-COL4A1(28-1669)
  3x4Hyp-3Hyp-GalHyl-COL1A1(23-1464): with 3 x (2S,4R)-4-hydroxyproline, (2S,3S)-3-hydroxyproline, O5-galactosyl-L-hydroxylysine
  3x4Hyp-3Hyp-GalHyl-COL2A1(26-1487): with 3 x (2S,4R)-4-hydroxyproline, (2S,3S)-3-hydroxyproline, O5-galactosyl-L-hydroxylysine
  3x4Hyp-3Hyp-GalHyl-COL3A1(24-1466): with 3 x (2S,4R)-4-hydroxyproline, (2S,3S)-3-hydroxyproline, O5-galactosyl-L-hydroxylysine
  3x4Hyp-3Hyp-GalHyl-COL5A1(38-1838): with 3 x (2S,4R)-4-hydroxyproline, (2S,3S)-3-hydroxyproline, O5-galactosyl-L-hydroxylysine
  3x4Hyp-3Hyp-GalHyl-COL6A1: with 3 x (2S,4R)-4-hydroxyproline, (2S,3S)-3-hydroxyproline, O5-galactosyl-L-hydroxylysine
  3x4Hyp-3Hyp-GalHyl-COL7A1: with 3 x (2S,4R)-4-hydroxyproline, (2S,3S)-3-hydroxyproline, O5-galactosyl-L-hydroxylysine
  3x4Hyp-3Hyp-GalHyl-COL8A1(28-744): with 3 x (2S,4R)-4-hydroxyproline, (2S,3S)-3-hydroxyproline, O5-galactosyl-L-hydroxylysine
  3x4Hyp-3Hyp-GalHyl-COL9A1: with 3 x (2S,4R)-4-hydroxyproline, (2S,3S)-3-hydroxyproline, O5-galactosyl-L-hydroxylysine
  3x4Hyp-3Hyp-GalHyl-COL10A1: with 3 x (2S,4R)-4-hydroxyproline, (2S,3S)-3-hydroxyproline, O5-galactosyl-L-hydroxylysine
  3x4Hyp-3Hyp-GalHyl-COL11A1(36-1806): with 3 x (2S,4R)-4-hydroxyproline, (2S,3S)-3-hydroxyproline, O5-galactosyl-L-hydroxylysine
  3x4Hyp-3Hyp-GalHyl-COL12A1: with 3 x (2S,4R)-4-hydroxyproline, (2S,3S)-3-hydroxyproline, O5-galactosyl-L-hydroxylysine
  3x4Hyp-3Hyp-GalHyl-COL13A1: with 3 x (2S,4R)-4-hydroxyproline, (2S,3S)-3-hydroxyproline, O5-galactosyl-L-hydroxylysine
  3x4Hyp-3Hyp-GalHyl-COL14A1: with 3 x (2S,4R)-4-hydroxyproline, (2S,3S)-3-hydroxyproline, O5-galactosyl-L-hydroxylysine
  3x4Hyp-3Hyp-GalHyl-COL15A1(28-1388): with 3 x (2S,4R)-4-hydroxyproline, (2S,3S)-3-hydroxyproline, O5-galactosyl-L-hydroxylysine
  3x4Hyp-3Hyp-GalHyl-COL16A1: with 3 x (2S,4R)-4-hydroxyproline, (2S,3S)-3-hydroxyproline, O5-galactosyl-L-hydroxylysine
  3x4Hyp-3Hyp-GalHyl-COL17A1(1-1497): with 3 x (2S,4R)-4-hydroxyproline, (2S,3S)-3-hydroxyproline, O5-galactosyl-L-hydroxylysine
  3x4Hyp-3Hyp-GalHyl-COL18A1(24-1754): with 3 x (2S,4R)-4-hydroxyproline, (2S,3S)-3-hydroxyproline, O5-galactosyl-L-hydroxylysine
  3x4Hyp-3Hyp-GalHyl-COL19A1: with 3 x (2S,4R)-4-hydroxyproline, (2S,3S)-3-hydroxyproline, O5-galactosyl-L-hydroxylysine
  3x4Hyp-3Hyp-GalHyl-COL20A1: with 3 x (2S,4R)-4-hydroxyproline, (2S,3S)-3-hydroxyproline, O5-galactosyl-L-hydroxylysine
  3x4Hyp-3Hyp-GalHyl-COL21A1: with 3 x (2S,4R)-4-hydroxyproline, (2S,3S)-3-hydroxyproline, O5-galactosyl-L-hydroxylysine
  3x4Hyp-3Hyp-GalHyl-COL22A1: with 3 x (2S,4R)-4-hydroxyproline, (2S,3S)-3-hydroxyproline, O5-galactosyl-L-hydroxylysine
  3x4Hyp-3Hyp-GalHyl-COL23A1: with 3 x (2S,4R)-4-hydroxyproline, (2S,3S)-3-hydroxyproline, O5-galactosyl-L-hydroxylysine
  3x4Hyp-3Hyp-GalHyl-COL24A1: with 3 x (2S,4R)-4-hydroxyproline, (2S,3S)-3-hydroxyproline, O5-galactosyl-L-hydroxylysine
  3x4Hyp-3Hyp-GalHyl-COL25A1(1-654): with 3 x (2S,4R)-4-hydroxyproline, (2S,3S)-3-hydroxyproline, O5-galactosyl-L-hydroxylysine
  3x4Hyp-3Hyp-GalHyl-COL26A1: with 3 x (2S,4R)-4-hydroxyproline, (2S,3S)-3-hydroxyproline, O5-galactosyl-L-hydroxylysine
  3x4Hyp-3Hyp-GalHyl-COL27A1(42-1860): with 3 x (2S,4R)-4-hydroxyproline, (2S,3S)-3-hydroxyproline, O5-galactosyl-L-hydroxylysine
  3x4Hyp-3Hyp-GalHyl-COL28A1: with 3 x (2S,4R)-4-hydroxyproline, (2S,3S)-3-hydroxyproline, O5-galactosyl-L-hydroxylysine
  3x4Hyp-3Hyp-GalHyl-COL1A2(23-1366): with 3 x (2S,4R)-4-hydroxyproline, (2S,3S)-3-hydroxyproline, O5-galactosyl-L-hydroxylysine
  3x4Hyp-3Hyp-GalHyl-COL4A2(26-1712): with 3 x (2S,4R)-4-hydroxyproline, (2S,3S)-3-hydroxyproline, O5-galactosyl-L-hydroxylysine
  3x4Hyp-3Hyp-GalHyl-COL5A2(27-1499): with 3 x (2S,4R)-4-hydroxyproline, (2S,3S)-3-hydroxyproline, O5-galactosyl-L-hydroxylysine
  3x4Hyp-3Hyp-GalHyl-COL6A2(257-1019): with 3 x (2S,4R)-4-hydroxyproline, (2S,3S)-3-hydroxyproline, O5-galactosyl-L-hydroxylysine
  3x4Hyp-3Hyp-GalHyl-COL8A2: with 3 x (2S,4R)-4-hydroxyproline, (2S,3S)-3-hydroxyproline, O5-galactosyl-L-hydroxylysine
  3x4Hyp-3Hyp-GalHyl-COL9A2: with 3 x (2S,4R)-4-hydroxyproline, (2S,3S)-3-hydroxyproline, O5-galactosyl-L-hydroxylysine
  3x4Hyp-3Hyp-GalHyl-COL11A2: with 3 x (2S,4R)-4-hydroxyproline, (2S,3S)-3-hydroxyproline, O5-galactosyl-L-hydroxylysine
  3x4Hyp-3Hyp-GalHyl-COL4A3(29-1670): with 3 x (2S,4R)-4-hydroxyproline, (2S,3S)-3-hydroxyproline, O5-galactosyl-L-hydroxylysine
  3x4Hyp-3Hyp-GalHyl-COL5A3: with 3 x (2S,4R)-4-hydroxyproline, (2S,3S)-3-hydroxyproline, O5-galactosyl-L-hydroxylysine
  3x4Hyp-3Hyp-GalHyl-COL6A3(26-3177
): with 3 x (2S,4R)-4-hydroxyproline, (2S,3S)-3-hydroxyproline, O5-galactosyl-L-hydroxylysine
  3x4Hyp-3Hyp-GalHyl-COL9A3: with (2S,3S)-3-hydroxyproline, 3 x (2S,4R)-4-hydroxyproline, O5-galactosyl-L-hydroxylysine
  3x4Hyp-3Hyp-GalHyl-COL4A4: with 3 x (2S,4R)-4-hydroxyproline, (2S,3S)-3-hydroxyproline, O5-galactosyl-L-hydroxylysine
  3x4Hyp-3Hyp-GalHyl-COL4A5: with 3 x (2S,4R)-4-hydroxyproline, (2S,3S)-3-hydroxyproline, O5-galactosyl-L-hydroxylysine
  3Hyp-4Hyp-GalHyl-COL6A5: with (2S,4R)-4-hydroxyproline, (2S,3S)-3-hydroxyproline, O5-galactosyl-L-hydroxylysine
  3x4Hyp-3Hyp-GalHyl-COL4A6: with 3 x (2S,4R)-4-hydroxyproline, (2S,3S)-3-hydroxyproline, O5-galactosyl-L-hydroxylysine
  3Hyp-4Hyp-GalHyl-COL6A6: with (2S,4R)-4-hydroxyproline, (2S,3S)-3-hydroxyproline, O5-galactosyl-L-hydroxylysine
  3x4Hyp-3Hyp-GalHyl-COL4A1(28-1669): with 3 x (2S,4R)-4-hydroxyproline, (2S,3S)-3-hydroxyproline, O5-galactosyl-L-hydroxylysine
PMID: 5101159, 20470363, 404321, 19075007, 10222355
Leads to: step 10

(10) COLGALT1,COLGALT2:Galactosyl-hydroxylysyl collagen propeptides dissociates
Inputs: COLGALT1,COLGALT2:Galactosyl-hydroxylysyl collagen propeptides
Outputs: COLGALT1,COLGALT2 + Galactosyl-hydroxylysyl collagen propeptides
Takes place in: endoplasmic reticulum lumen
Hydroxylysine glycosides are specific to collagen. Collagen glycosylation takes place in the endoplasmic reticulum before triple-helix formation. Either galactose or glucose-galactose are attached to approximately one third of hydroxylysine residues by specific transferases, beta(1-O)galactosyl- and alpha(1-2)glucosyltransferase, forming galactosyl hydroxylysine (Gal-Hyl) and glucosyl-galactosyl hydroxylysine (Glu-Gal-Hyl) respectively. The genes COLGALT1 and COLGALT2 encode galactosyltransferases that are active with various types of collagen and the serum mannose-binding lectin MBL, which also contains a collagen domain. COLGALT1 is constitutively expressed in human tissues, whereas the COLGALT2 was found to be expressed only at low levels in the nervous system. These galactosyltransferases convert 5-hydroxylysine to 5-galactosyl hydroxylysine (Gal-Hyl). The extent of hydroxylysine galactosylation is variable between collagen types and locations; it is particularly common in bone type I collagen (Al-Dehaimi et al. 1999). Although the fraction of hydroxylysine residues that are glycosylated does not differ between skin and bone (the major sources of type I collagen) the pattern of hydroxylysine glycosylation is different. Glu-Gal-Hyl predominates in skin, where the Glu-Gal-Hyl/Gal-Hyl ratio is approximately 2 (Pinnell et al. 1971), whereas Gal-Hyl predominates in bone, where the Glu-Gal-Hyl/Gal-Hyl ratio is 0.47 (Krane et al. 1977).
PMID: 5101159, 20470363, 404321, 19075007, 10222355
Leads on, in another pathway, to: Association of procollagen type XIII (in Collagen chain trimerization); Association of procollagen type XIV (in Collagen chain trimerization); Association of procollagen type VI (in Collagen chain trimerization); Association of procollagen type XVI (in Collagen chain trimerization); Association of procollagen type III (in Collagen chain trimerization); Association of procollagen type XIX (in Collagen chain trimerization); Association of procollagen type V (in Collagen chain trimerization); Association of procollagen type XXIV (in Collagen chain trimerization); Association of procollagen type XXVII (in Collagen chain trimerization); Association of procollagen type IV (in Collagen chain trimerization); Association of procollagen type X (in Collagen chain trimerization); Association of procollagen type XVII (in Collagen chain trimerization); Association of procollagen type XXIII (in Collagen chain trimerization); Association of procollagen type XVIII (in Collagen chain trimerization); Association of procollagen type XII (in Collagen chain trimerization); Association of procollagen type XXVI (in Collagen chain trimerization); Association of procollagen type XXI (in Collagen chain trimerization); Association of procollagen type VII (in Collagen chain trimerization); Association of procollagen type XXII (in Collagen chain trimerization); Association of procollagen type II (in Collagen chain trimerization); Association of procollagen type IX (in Collagen chain trimerization); Association of procollagen type XX (in Collagen chain trimerization); Association of procollagen type XV (in Collagen chain trimerization); Association of procollagen type VIII (in Collagen chain trimerization); Association of procollagen type XI (in Collagen chain trimerization); Association of procollagen type I (in Collagen chain trimerization); Association of procollagen type XXV (in Collagen chain trimerization)

(11) P4HB binds Collagen chains
Inputs: Collagen propeptides + P4HB
Outputs: P4HB:Collagen propeptides
Takes place in: endoplasmic reticulum lumen
As the collagen peptide chain is translocated across the membrane of the endoplasmic reticulum, intrachain disulfide bonds are formed within the N- and C-propeptides. This allows the triple helical domain to form a nucleation point at its C-terminal end and ensures correct alignment of the chains (Engel & Prockop 1991). Protein disulfide isomerase (P4HB) catalyzes the formation of both intra- (Bulleid & Freedman 1988) and inter-chain disulfide bonds (Koivu & Myllylä 1987). In addition, PDI acts as a molecular chaperone, interacting with monomeric collagen propeptide chains to prevent premature assembly or aggregation (Wilson et al. 1998).
Where:
  Collagen propeptides = any of COL1A1(23-1464), COL1A2(23-1366), COL3A1(24-1466), COL10A1, COL2A1(26-1487), COL5A1(38-1838), COL6A1, COL7A1, COL8A1(28-744), COL9A1, COL11A1(36-1806), COL12A1, COL13A1, COL14A1, COL15A1(28-1388), COL16A1, COL17A1(1-1497), COL18A1(24-1754), COL19A1, COL20A1, COL21A1, COL22A1, COL23A1, COL24A1, COL25A1(1-654), COL26A1, COL27A1(42-1860), COL28A1(24-1125), COL4A2(26-1712), COL5A2(27-1499), COL6A2, COL8A2, COL9A2, COL11A2(28-1736), COL4A3(29-1670), COL5A3, COL6A3(26-3177), COL9A3, COL4A4, COL4A5, COL6A5, COL4A6, COL6A6, COL4A1(24-1669)
  P4HB:Collagen propeptides = complex of Collagen propeptides, P4HB
PMID: 9545296, 1867713, 3173483, 3571251, 9560306
Follows, from another pathway: COL1A2 gene expression is stimulated by p-2S-SMAD3:p-2S-SMAD3:SMAD4 (in SMAD2/SMAD3:SMAD4 heterotrimer regulates transcription)
Leads to: step 12